Protons
Bos taurus, Comparative Toxicogenomics Database, MeSH D011522

Interactions in context:
- [[Protons results in decreased degradation of Trichlorfon] which results in decreased chemical synthesis of Dichlorvos] which results in increased activity of ACHE protein (PMID 235931)

Effects on cell and tissue processes:
- Protons inhibits the reaction [Thapsigargin results in increased manganese ion transmembrane transport], in Adrenal Medulla, Chromaffin Cells, Cells, Cultured (PMID 12183654)
- Protons inhibits the reaction [[Thapsigargin results in increased manganese ion transmembrane transport] which results in increased abundance of Manganese], in Adrenal Medulla, Chromaffin Cells, Cells, Cultured (PMID 12183654)
- Protons promotes the reaction [ADCYAP1 protein modified form results in increased manganese ion transmembrane transport], in Adrenal Medulla, Chromaffin Cells, Cells, Cultured (PMID 12183654)
- Protons promotes the reaction [[ADCYAP1 protein modified form results in increased manganese ion transmembrane transport] which results in increased abundance of Manganese], in Adrenal Medulla, Chromaffin Cells, Cells, Cultured (PMID 12183654)
- Protons promotes the reaction [ADCYAP1 protein modified form results in increased positive regulation of cytosolic calcium ion concentration], in Adrenal Medulla, Chromaffin Cells, Cells, Cultured (PMID 12183654)
